glyoxylic acid
Rattus norvegicus, Comparative Toxicogenomics Database, MeSH C031150

Glyoxylic acid results in increased expression of protein:
- AGTR1, Ccl2, Cd44, Cybb, Itpr1, Itpr2, Itpr3, Nox4, Spp1 (PMID 37454925)

Glyoxylic acid results in decreased activity of protein:
- G6pd (PMID 15144222)

Interactions in context:
- 2-aminoethyl diphenylborinate inhibits the reaction [glyoxylic acid results in increased expression of CCL2 protein] (PMID 37454925)
- Losartan inhibits the reaction [glyoxylic acid results in increased expression of CCL2 protein] (PMID 37454925)
- 2-aminoethyl diphenylborinate inhibits the reaction [glyoxylic acid results in increased expression of CD44 protein] (PMID 37454925)
- Losartan inhibits the reaction [glyoxylic acid results in increased expression of CD44 protein] (PMID 37454925)
- 2-aminoethyl diphenylborinate inhibits the reaction [glyoxylic acid results in increased expression of CYBB protein] (PMID 37454925)
- 2-aminoethyl diphenylborinate inhibits the reaction [glyoxylic acid results in increased expression of NOX4 protein] (PMID 37454925)
- 2-aminoethyl diphenylborinate inhibits the reaction [glyoxylic acid results in increased expression of SPP1 protein] (PMID 37454925)
- [glyoxylic acid co-treated with Calcitriol] results in increased expression of SPP1 mRNA (PMID 7571189)
- Losartan inhibits the reaction [glyoxylic acid results in increased expression of SPP1 protein] (PMID 37454925)

Effects on cell and tissue processes:
- 2-aminoethyl diphenylborinate inhibits the reaction [glyoxylic acid results in increased positive regulation of lipid catabolic process], in Kidney (PMID 37454925)
- glyoxylic acid results in increased positive regulation of lipid catabolic process, in Kidney (PMID 37454925)
- glyoxylic acid results in increased positive regulation of reactive oxygen species biosynthetic process, in Kidney (PMID 37454925)
